Reaction: AG-3-nitrotyrosine + 2-Aminobenzoyl-ACyclohexylglycineK = 2-Aminobenzoyl-ACyclohexylglycineKAG-3-nitrotyrosine + H2O
Not balanced or not checked.

The same reaction in each source database:
- SABIO-RK: H2O + 2-Aminobenzoyl-ACyclohexylglycineKAG-3-nitrotyrosine = AG-3-nitrotyrosine + 2-Aminobenzoyl-ACyclohexylglycineK

Names: streptopain
EC numbers: 3.4.22.10 (streptopain)
Source identifiers: SABIO-RK 10920
MetaNetX MNXR130157
